EC 4.3.1.2: methylaspartate ammonia-lyase (BRENDA) (part 3 of 3)
Reaction: L-threo-3-methylaspartate = mesaconate + NH3

Storage:
- 0-3°C, in 0.5 M tetramethylammonium chloride, pH 6.8 for many months, with little loss of activity; Clostridium tetanomorphum [Hsiang 1969]
- 4°C, enzyme crystals retain full activity after 1 year; Clostridium tetanomorphum [Bright 1960]

Oxidation stability:
- enzyme production is suppressed by an incorporation of aerobic cultivation before growth under oxygen-limited conditions; Citrobacter freundii, Morganella morganii, Raoultella planticola [Kato 1997]

Crystal structure:
- crystallized from ammonium sulfate; Clostridium tetanomorphum [Hsiang 1969]
- hanging drop vapour diffusion, well solution consists of 100 mM potassium phosphate, pH 8.0, and 32% ammonium sulfate, crystals diffract to 1.3 A; Citrobacter amalonaticus [Levy 2002]
- once recrystallized; Clostridium tetanomorphum [Bright 1960]
- sitting-drop vapour-diffusion, 0.0045 ml protein sample and 0.0045 ml precipitant, crystals are obtained using 20-25% polyethylene glycol 6000, 100 mM sodium acetate, pH 7.0, 25 mM Tris-HCl as precipitant solution and 16-22% ethylene glycol as additive, crystals diffract to 2.0 A; Clostridium tetanomorphum [Asuncion 2001]
- sitting-drop vapur diffusion against a well solution of 20-25% polyethylene glycol 6000, 100 mM sodium acetate, pH 7.0, 25 mM Tris-HCl pH 7.0 as precipitating solution and 16-22% ethylene glycol as additive, crystals diffract to 1.9 A; Clostridium tetanomorphum [Asuncion 2002]

Cloning:
- expressed in Escherichia coli; Clostridium tetanomorphum [Raj 2013, Raj 2012b]
- expression in Escherichia coli; Clostridium tetanomorphum, Citrobacter amalonaticus [Goda 1992, Kato 1998, Asuncion 2001, Pollard 1999, Asuncion 2002, Levy 2002, Raj 2009]
- expression in Escherichia coli BL21(DE3); Escherichia coli [Ni 2020]
- in Escherichia coli; Escherichia coli [Lee 2007]
- overexpressed in Escherichia coli; Carboxydothermus hydrogenoformans [Raj 2012a]
- overexpression in Escherichia coli; Citrobacter amalonaticus [Asano 2004]

Purification:
- from whole cell lysates for protein identification using 2D-electrophoresis and LC-MS/MS; Fusobacterium varium [Potrykus 2007]
- heat, ammonium sulfate, gel filtration, DEAE-Sepharose, ethanol; Fusobacterium varium [Bearne 2001]
- IAM 1133; Raoultella planticola [Kato 1997]
- JCM 1658, JCM 1659; Citrobacter koseri [Kato 1997]
- native and recombinant 3-methylaspartase; Clostridium tetanomorphum [Pollard 1999]
- recombinant 3-methylaspartase; Clostridium tetanomorphum, Citrobacter amalonaticus [Asuncion 2001, Asuncion 2002, Levy 2002]
- using metal affinity chromatography; Carboxydothermus hydrogenoformans [Raj 2012a]
- YG-0504, TPU 0011, IFO 13539, IFO 13545, IFO 13546; Citrobacter freundii [Kato 1997]
- YG-0601, IFO 3168, IFO 3848, NCIMB 232, NCIMB 9525, NCIMB 10466, NCTC 1707, NCTC 2815, NCTC 2818, NCTC 5845, NCTC 7381, NCTC10011, NCTC 10375, NCTC11354, NCTC 12028; Morganella morganii [Kato 1997]
- YG-1002, IFO 13547; Citrobacter amalonaticus [Kato 1997]

Application:
- analysis (a marker enzyme of the mesaconate pathway for (S)-glutamate fermentation in Enterobacteriaceae); Citrobacter amalonaticus, Citrobacter freundii, Morganella morganii, Raoultella planticola, Citrobacter koseri [Kato 1997]
- analysis (procedure for the synthesis of mesaconic acids that are specifically mono- or di-deuterated in the methyl group in order to investigate the mechanisms of enzyme-catalyzed reactions); Escherichia coli [Lee 2007]
- biotechnology (Fusobacterium varium can simultaneously utilize both glucose and L-glutamate as energy sources, intracellular concentrations of methylaspartate ammonia-lyase is elevated when the bacterium is cultured in media supplemented with excess L-glutamate); Fusobacterium varium [Potrykus 2007]
- synthesis (enzyme is used for L-aspartic acid production); Clostridium tetanomorphum [Akhtar 1980]
- synthesis (starting from simple non-chiral dicarboxylic acids (either fumaric acid or mesaconic acid), vitamin B5 and both diastereoisomers of alpha-methyl-substituted vitamin B5, which are valuable precursors for promising antimicrobials against Plasmodium falciparum and multidrug-resistant Staphylococcus aureus, can be generated in good yields (up to 70%) and excellent enantiopurity (>99% ee). Access to vitamin B5 ((R)-pantothenic acid) and both diastereoisomers of alpha-methyl-substituted vitamin B5 ((R)- and (S)-3-((R)-2,4-dihydroxy-3,3-dimethylbutanamido)-2-methylpropanoic acid) is achieved using a modular three-step biocatalytic cascade involving 3-methylaspartate ammonia lyase (MAL), aspartate-a-decarboxylase (ADC), beta-methylaspartate-alpha-decarboxylase (CrpG) or glutamate decarboxylase (GAD), and pantothenate synthetase (PS) enzymes); Clostridium tetanomorphum [Abidin 2018]
- synthesis (the asymmetric addition of ammonia to unsaturated acids using engineered methylaspartate ammonia lyase (MAL) is a particularly attractive and atom-economic method for the synthesis of unnatural amino acids); Escherichia coli [Ni 2020]

Names used:
- 3-methylaspartate ammonia lyase; Clostridium tetanomorphum [Raj 2009, Abidin 2018]
- 3-methylaspartate ammonia-lyase; Citrobacter freundii, Clostridium tetanomorphum, Morganella morganii, Citrobacter amalonaticus [Asano 2004]
- Ch-MAL; Carboxydothermus hydrogenoformans [Raj 2012a]
- El-MAL; Escherichia coli [Ni 2020]
- MAL; Clostridium tetanomorphum, Citrobacter amalonaticus, Escherichia coli [Asuncion 2002, Levy 2002, Raj 2009, PuthanVeetil 2013, Raj 2013, Raj 2012b, Abidin 2018, Ni 2020]
- methylaspartate ammonia lyase; Carboxydothermus hydrogenoformans [Raj 2012a]
- methylaspartate ammonia-lyase; Fusobacterium varium, Escherichia coli [Potrykus 2007, Lee 2007]

kcat/KM Value [1/(mM*s)]:
- 13 (pH 8.5, 25°C); Escherichia coli [Ni 2020]
- 2.9 (pH 8.5, 25°C); Escherichia coli [Ni 2020]
- 5.1 (pH 8.5, 25°C); Escherichia coli [Ni 2020]
- 85.8 (pH 8.5, 25°C); Escherichia coli [Ni 2020]

References:
[Kato 1997] Kato, Y.; Asano, Y. 3-Methylaspartate ammonia-lyase as a marker enzyme of the mesaconate pathway for (S)-glutamate fermentation in Enterobacteriaceae (1997), Arch. Microbiol., 168, 457-463.
[Bright 1960] Bright, H.J.; Ingraham, L.L. The preparation of crystalline beta-methylaspartase (1960), Biochim. Biophys. Acta, 44, 586-588.
[Hsiang 1969] Hsiang, M.W.; Bright, H.J. beta-methylaspartase from Clostridium tetanomorphum (1969), Methods Enzymol., 13, 347-353.
[Akhtar 1980] Akhtar, M.; Cohen, M.A.; Gani, D. Enzymic synthesis of 3-halogenoaspartic acids using beta-methylaspartase: Inhibition by 3-bromoaspartic acid (1980), J. Chem. Soc. Chem. Commun., 1986, 1290-1291.
[Goda 1992] Goda, S.K.; Minton, N.P.; Botting, N.P.; Gani, D. Cloning, sequencing, and expression in Escherichia coli of the Clostridium tetanomorphum gene encoding beta-methylaspartase and characterization of the recombinant protein (1992), Biochemistry, 31, 10747-10756.
[Kato 1998] Kato, Y.; Asano, Y. Cloning, nucleotide sequencing, and expression of the 3-methylaspartate ammonia-lyase gene from Citrobacter amalonaticus strain YG-1002 (1998), Appl. Microbiol. Biotechnol., 50, 468-474.
[Asuncion 2001] Asuncion, M.; Barlow, J.N.; Pollard, J.; Staines, A.G.; McMahon, S.A.; Blankenfeldt, W.; Gani, D.; Naismith, J.H. Overexpression, purification, crystallization and data collection of 3-methylaspartase from Clostridium tetanomorphum (2001), Acta Crystallogr. Sect. D, 57, 731-733.
[Pollard 1999] Pollard, J.R.; Richardson, S.; Akhtar, M.; Lasry, P.; Neal, T.; Botting, N.P.; Gani, D. Mechanism of 3-methylaspartase probed using deuterium and solvent isotope effects and active-site directed reagents: identification of an essential cysteine residue (1999), Bioorg. Med. Chem., 7, 949-975.
[Asuncion 2002] Asuncion, M.; Blankenfeldt, W.; Barlow, J.N.; Gani, D.; Naismith, J.H. The structure of 3-methylaspartase from Clostridium tetanomorphum functions via the common enolase chemical step (2002), J. Biol. Chem., 277, 8306-8311.
[Bearne 2001] Bearne, S.L.; White, R.L.; MacDonnell, J.E.; Bahrami, S.; Gronlund, J. Purification and characterization of beta-methylaspartase from Fusobacterium varium (2001), Mol. Cell. Biochem., 221, 117-126.
[Levy 2002] Levy, C.W.; Buckley, P.A.; Sedelnikova, S.; Kato, Y.; Asano, Y.; Rice, D.W.; Baker, P.J. Insights into enzyme evolution revealed by the structure of methylaspartate ammonia lyase (2002), Structure, 10, 105-113.
[Asano 2004] Asano, Y.; Kato, Y.; Levy, C.; Baker, P.; Rice, D. Structure and Function of Amino Acid Ammonia-lyases (2004), Biocatal. Biotransform., 22, 131-138.
[Potrykus 2007] Potrykus, J.; Mahaney, B.; White, R.L.; Bearne, S.L. Proteomic investigation of glucose metabolism in the butyrate-producing gut anaerobe Fusobacterium varium (2007), Proteomics, 7, 1839-1853.
[Lee 2007] Lee, H.; Yoon, M.; Marsh, E.N. Synthesis of mono- and di-deuterated (2S,3S)-3-methylaspartic acids to facilitate measurement of intrinsic kinetic isotope effects in enzymes (2007), Tetrahedron, 63, 4663-4668.
[Raj 2009] Raj, H.; Weiner, B.; Veetil, V.P.; Reis, C.R.; Quax, W.J.; Janssen, D.B.; Feringa, B.L.; Poelarends, G.J. Alteration of the diastereoselectivity of 3-methylaspartate ammonia lyase by using structure-based mutagenesis (2009), ChemBioChem, 10, 2236-2245.
[Raj 2012a] Raj, H.; Puthan Veetil, V.; Szymanski, W.; Dekker, F.J.; Quax, W.J.; Feringa, B.L.; Janssen, D.B.; Poelarends, G.J. Characterization of a thermostable methylaspartate ammonia lyase from Carboxydothermus hydrogenoformans (2012), Appl. Microbiol. Biotechnol., 94, 385-397.
[PuthanVeetil 2013] PuthanVeetil, V.; Raj, H.; DeVilliers, M.; Tepper, P.; Dekker, F.; Quax, W.; Poelarends, G. Enantioselective Synthesis of N-Substituted Aspartic Acids Using an Engineered Variant of Methylaspartate Ammonia Lyase (2013), ChemCatChem, 5, 1325-1327.
[Raj 2013] Raj, H.; Poelarends, G.J. The roles of active site residues in the catalytic mechanism of methylaspartate ammonia-lyase (2013), FEBS open bio, 3, 285-290.
[Raj 2012b] Raj, H.; Szymanski, W.; de Villiers, J.; Rozeboom, H.J.; Veetil, V.P.; Reis, C.R.; de Villiers, M.; Dekker, F.J.; de Wildeman, S.; Quax, W.J.; Thunnissen, A.M.; Feringa, B.L.; Janssen, D.B.; Poelarends, G.J. Engineering methylaspartate ammonia lyase for the asymmetric synthesis of unnatural amino acids (2012), Nat. Chem., 4, 478-484.
[Abidin 2018] Abidin, M.; Saravanan, T.; Zhang, J.; Tepper, P.; Strauss, E.; Poelarends, G. Modular enzymatic cascade synthesis of vitamin B5 and its derivatives (2018), Chemistry, 24, 17434-17438 .
[Ni 2020] Ni, Z.; Zeng, Y.; Xu, P.; Guo, Z.; Ou, X.; Peng, F.; Yang, J.; Zong, M.; Lou, W. Characterization of a novel methylaspartate ammonia lyase from E. coli O157 H7 for efficient asymmetric synthesis of unnatural amino acids (2020), ACS Sust. Chem. Eng., 8, 329-334.